(3E)-hexenoyl-CoA (cpd41322) in ModelSEED biochemistry

formula C27H40N7O17P3S, charge -4; SMILES CC/C=C/CC(=O)SCCNC(=O)CCNC(=O)[C@H](O)C(C)(C)COP(=O)([O-])OP(=O)([O-])OC[C@H]1O[C@@H](n2cnc3c(N)ncnc32)[C@H](O)[C@@H]1OP(=O)([O-])[O-]; InChIKey SKDDJNFRAZIJIG-SYLRIUJSSA-J

Synonyms: (E)-hex-3-enoyl-CoA; 3-transhexenoyl-CoA; 3E-hexenoyl-CoA(4-); 3trans-hexenoyl-CoA(4-)

MetaCyc CPD-22118; ChEBI 84790

Formed in:
- NADPH + H+ + sorbyl-CoA => NADP + (3E)-hexenoyl-CoA (rxn51990)
Consumed in:
- (3E)-hexenoyl-CoA <=> (2E)-Hexenoyl-CoA (rxn52148)